Monoglucosyl-1,2 dipalmitoylglycerol (cpd15737) in ModelSEED biochemistry

formula C41H78O10, charge 0, mass 730.0

Formed in:
- UDP-glucose + 1,2-Diacyl-sn-glycerol dihexadecanoyl <=> UDP + H+ + Monoglucosyl-1,2 dipalmitoylglycerol (rxn10280)
Consumed in:
- 0.01816 phosphatidylethanolamine ditetradecanoyl + 0.07327 phosphatidylethanolamine dihexadecanoyl + 0.02483 phosphatidylethanolamine dioctadecanoyl + 0.005699 Phosphatidylglycerol ditetradecanoyl + 0.02308 Phosphatidylglycerol dihexadecanoyl + 0.007846 Phosphatidylglycerol dioctadecanoyl + 0.05369 Diisoheptadecanoylphosphatidylethanolamine + 0.1262 Dianteisoheptadecanoylphosphatidylethanolamine + 0.008684 Diisotetradecanoylphosphatidylethanolamine + 0.1459 Diisopentadecanoylphosphatidylethanolamine + 0.2473 Dianteisopentadecanoylphosphatidylethanolamine + 0.0341 Diisohexadecanoylphosphatidylethanolamine + 0.008709 Triglucosyl-1,2 dipalmitoylglycerol + 0.002095 Triglucosyl-1,2 dimyristoylglycerol + 0.003029 Triglucosyl-1,2 distearoylglycerol + 0.006468 Triglucosyl-1,2 diisoheptadecanoylglycerol + 0.0152 Triglucosyl-1,2 dianteisoheptadecanoylglycerol + 0.001002 Triglucosyl-1,2 diisotetradecanoylglycerol + 0.0171 Triglucosyl-1,2 diisopentadecanoylglycerol + 0.02897 Triglucosyl-1,2 dianteisopentadecanoylglycerol + 0.004053 Triglucosyl-1,2 diisohexadecanoylglycerol + 0.01694 Diisoheptadecanoylphosphatidylglycerol + 0.03982 Dianteisoheptadecanoylphosphatidylglycerol + 0.002726 Diisotetradecanoylphosphatidylglycerol + 0.04589 Diisopentadecanoylphosphatidylglycerol + 0.07776 Dianteisopentadecanoylphosphatidylglycerol + 0.01074 Diisohexadecanoylphosphatidylglycerol + 0.01447 Diglucosyl-1,2 dipalmitoylglycerol + 0.003517 Diglucosyl-1,2 dimyristoylglycerol + 0.004989 Diglucosyl-1,2 distearoylglycerol + 0.0107 Diglucosyl-1,2 diisoheptadecanoylglycerol + 0.02515 Diglucosyl-1,2 dianteisoheptadecanoylglycerol + 0.001682 Diglucosyl-1,2 diisotetradecanoylglycerol + 0.02855 Diglucosyl-1,2 diisopentadecanoylglycerol + 0.04838 Diglucosyl-1,2 dianteisopentadecanoylglycerol + 0.006735 Diglucosyl-1,2 diisohexadecanoylglycerol + 0.01119 Monoglucosyl-1,2 dipalmitoylglycerol + 0.00276 Monoglucosyl-1,2 dimyristoylglycerol + 0.003807 Monoglucosyl-1,2 distearoylglycerol + 0.008216 Monoglucosyl-1,2 diisoheptadecanoylglycerol + 0.01931 Monoglucosyl-1,2 dianteisoheptadecanoylglycerol + 0.00132 Monoglucosyl-1,2 diisotetradecanoylglycerol + 0.02224 Monoglucosyl-1,2 diisopentadecanoylglycerol + 0.03768 Monoglucosyl-1,2 dianteisopentadecanoylglycerol + 0.005208 Monoglucosyl-1,2 diisohexadecanoylglycerol + 0.002845 Palmitoyllysylphophatidylglycerol + 0.0006934 Myristoyllysylphophatidylglycerol + 0.0009777 Stearoyllysylphophatidylglycerol + 0.0021 Isoheptadecanoyllysylphophatidylglycerol + 0.004935 Anteisoheptadecanoyllysylphophatidylglycerol + 0.0003316 Isotetradecanoyllysylphophatidylglycerol + 0.005621 Isopentadecanoyllysylphophatidylglycerol + 0.009523 Anteisopentadecanoyllysylphophatidylglycerol + 0.001324 Isohexadecanoyllysylphophatidylglycerol + 0.0005977 Palmitoylcardiolipin (B. subtilis) + 0.0001484 Myristoylcardiolipin (B. subtilis) + 0.0002022 Stearoylcardiolipin (B. subtilis) + 0.0004375 Isoheptadecanoylcardiolipin (B. subtilis) + 0.001028 Anteisoheptadecanoylcardiolipin (B. subtilis) + 0.001192 Isopentadecanoylcardiolipin (B. subtilis) + 0.002019 Anteisopentadecanoylcardiolipin (B. subtilis) + 0.0002781 Isohexadecanoylcardiolipin (B. subtilis) <=> Lipid composition of B. subtilis (rxn10201)
- UDP-glucose + Monoglucosyl-1,2 dipalmitoylglycerol <=> UDP + H+ + Diglucosyl-1,2 dipalmitoylglycerol (rxn10271)
- 0.0115188 Phosphatidylglycerol ditetradecanoyl + 0.0466491 Phosphatidylglycerol dihexadecanoyl + 0.0158583 Phosphatidylglycerol dioctadecanoyl + 0.0176025 Triglucosyl-1,2 dipalmitoylglycerol + 0.00423439 Triglucosyl-1,2 dimyristoylglycerol + 0.00612218 Triglucosyl-1,2 distearoylglycerol + 0.0130731 Triglucosyl-1,2 diisoheptadecanoylglycerol + 0.0307221 Triglucosyl-1,2 dianteisoheptadecanoylglycerol + 0.00202523 Triglucosyl-1,2 diisotetradecanoylglycerol + 0.0345623 Triglucosyl-1,2 diisopentadecanoylglycerol + 0.0585539 Triglucosyl-1,2 dianteisopentadecanoylglycerol + 0.00819188 Triglucosyl-1,2 diisohexadecanoylglycerol + 0.0342389 Diisoheptadecanoylphosphatidylglycerol + 0.0804838 Dianteisoheptadecanoylphosphatidylglycerol + 0.00550976 Diisotetradecanoylphosphatidylglycerol + 0.0927524 Diisopentadecanoylphosphatidylglycerol + 0.157168 Dianteisopentadecanoylphosphatidylglycerol + 0.0217076 Diisohexadecanoylphosphatidylglycerol + 0.0292466 Diglucosyl-1,2 dipalmitoylglycerol + 0.00710852 Diglucosyl-1,2 dimyristoylglycerol + 0.0100837 Diglucosyl-1,2 distearoylglycerol + 0.0216267 Diglucosyl-1,2 diisoheptadecanoylglycerol + 0.0508329 Diglucosyl-1,2 dianteisoheptadecanoylglycerol + 0.00339964 Diglucosyl-1,2 diisotetradecanoylglycerol + 0.057705 Diglucosyl-1,2 diisopentadecanoylglycerol + 0.0977851 Diglucosyl-1,2 dianteisopentadecanoylglycerol + 0.0136127 Diglucosyl-1,2 diisohexadecanoylglycerol + 0.0226171 Monoglucosyl-1,2 dipalmitoylglycerol + 0.00557848 Monoglucosyl-1,2 dimyristoylglycerol + 0.00769467 Monoglucosyl-1,2 distearoylglycerol + 0.0166061 Monoglucosyl-1,2 diisoheptadecanoylglycerol + 0.0390292 Monoglucosyl-1,2 dianteisoheptadecanoylglycerol + 0.00266797 Monoglucosyl-1,2 diisotetradecanoylglycerol + 0.0449513 Monoglucosyl-1,2 diisopentadecanoylglycerol + 0.0761584 Monoglucosyl-1,2 dianteisopentadecanoylglycerol + 0.0105264 Monoglucosyl-1,2 diisohexadecanoylglycerol + 0.00575028 Palmitoyllysylphophatidylglycerol + 0.00140149 Myristoyllysylphophatidylglycerol + 0.00197612 Stearoyllysylphophatidylglycerol + 0.0042445 Isoheptadecanoyllysylphophatidylglycerol + 0.00997457 Anteisoheptadecanoyllysylphophatidylglycerol + 0.000670226 Isotetradecanoyllysylphophatidylglycerol + 0.0113611 Isopentadecanoyllysylphophatidylglycerol + 0.0192478 Anteisopentadecanoyllysylphophatidylglycerol + 0.00267606 Isohexadecanoyllysylphophatidylglycerol + 0.00120806 Palmitoylcardiolipin (B. subtilis) + 0.000299945 Myristoylcardiolipin (B. subtilis) + 0.000408685 Stearoylcardiolipin (B. subtilis) + 0.00088427 Isoheptadecanoylcardiolipin (B. subtilis) + 0.00207778 Anteisoheptadecanoylcardiolipin (B. subtilis) + 0.00240926 Isopentadecanoylcardiolipin (B. subtilis) + 0.00408078 Anteisopentadecanoylcardiolipin (B. subtilis) + 0.000562093 Isohexadecanoylcardiolipin (B. subtilis) <=> Lipid composition of B. subtilis (rxn13568)